AAur_0050 regulon
Arthrobacter chlorophenolicus A6, RegPrecise 3

Regulator family: GntR/Others
Regulator locus tag: Achl_0178
Regulog: AAur_0050 - Micrococcineae
Regulator type: Transcription factor
Size: 5 genes in 2 operons
Method: comparative genomics reconstruction; positions are relative to the first gene's start codon

Regulated operons:
Operon COG1540-COG2814-alhAB-alhC
  Site: GATTGTTGAACAATC at -67 (score 5.8)
  COG1540 (Achl_0177): Uncharacterized proteins, homologs of lactam utilization protein B
  COG2814 (Achl_0176): Major facilitator superfamily transporter
  alhAB (Achl_0175): Putative allophanate hydrolase 2, subunits 1 and 2 fusion (EC 3.5.1.54)
  alhC (Achl_0174): Urea carboxylase (EC 6.3.4.6)
Operon AAur_0050
  Site: GATTGTTCAACAATC at -55 (score 5.8)
  AAur_0050 (Achl_0178): Transcriptional regulator, GntR family
